EC 1.14.19.72: (-)-pluviatolide synthase

Other names: CYP719A23
Class: Oxidoreductases (EC 1.-.-.-) > Acting on paired donors, with incorporation or reduction of molecular oxygen. The oxygen incorporated need not be derived from O2 (EC 1.14.-.-) > With oxidation of a pair of donors resulting in the reduction of molecular oxygen to two molecules of water (EC 1.14.19.-)
Reaction catalysed:
- (-)-matairesinol + reduced [NADPH--hemoprotein reductase] + O2 = (-)-pluviatolide + oxidized [NADPH--hemoprotein reductase] + 2 H2O + H(+)
Rhea reactions: (-)-matairesinol + reduced [NADPH--hemoprotein reductase] + O2 = (-)-pluviatolide + oxidized [NADPH--hemoprotein reductase] + 2 H2O + H(+) (RHEA:49084)
Comments:
- A cytochrome P450 (heme-thiolate) protein.
- The enzyme from the plants Sinopodophyllum hexandrum and Podophyllum peltatum catalyzes the formation of a methylenedioxy-bridge.
- It is involved in the biosynthesis of podophyllotoxin, a non-alkaloid toxin lignan whose derivatives are important anticancer drugs.
- Formerly EC 1.14.21.11.
Cofactors recorded on its proteins: heme (2)
Pathways recorded on its proteins:
- Aromatic compound metabolism; phenylpropanoid biosynthesis (2)

Swiss-Prot proteins (2 in 2 organisms):
- Podophyllum peltatum (American mandrake): CYP719A24 (L7T720)
- Sinopodophyllum hexandrum (Himalayan may apple) (Podophyllum hexandrum): CYP719A23 (L7T8H2)
